Candidate Homo sapiens genes, from OCR of the figure and alias matching: PHB1, SPOP, ZNF652, GC

Caption: Hypothetical pathway
Paper: rs2671655 single nucleotide polymorphism modulates the risk for gastric cancer in Helicobacter pylori–infected individuals: a genome-wide association study in the Korean population. Cheol Min Shin, et al. Gastric Cancer. 2022;25(3):573-585. PMC8943788, F6
Pathway figure: rs2671655 single nucleotide polymorphism modulates the risk for gastric cancer in Helicobacter pylori–infected individuals: a genome-wide association study in the Korean population
